Pathway figure: Nitrate foraging and lateral root growth
Paper: Molecular Regulation of Nitrate Responses in Plants. Lufei Zhao, et al. Int J Mol Sci. 2018 Jul;19(7):2039. PMC6073361, F3
Candidate Homo sapiens genes, from OCR of the figure and alias matching: CCT6A, NBL1, GPER1, IWS1

Caption: Key genes involved in the systemic signaling pathway that direct nitrate foraging and lateral root growth under heterogeneous conditions. Arrows indicate positive regulation. Blunted lines indicate negative regulation.
